5-phospho-alpha-D-ribose 1-diphosphate biosynthesis in Rhizobium meliloti (strain 1021) (Ensifer meliloti) (Sinorhizobium meliloti)

Class: Metabolic intermediate biosynthesis

Sub-pathway: 5-phospho-alpha-D-ribose 1-diphosphate from D-ribose 5-phosphate (route I)
Step 1 of 1: Ribose-phosphate pyrophosphokinase, gene prs (R02348), UniProt Q92N73, EC 2.7.6.1
  D-ribose 5-phosphate + ATP = 5-phospho-alpha-D-ribose 1-diphosphate + AMP + H(+) [RHEA:15609]
  Cofactors: Mg(2+)
  Location: Cytoplasm
  Evidence for the pathway: by sequence model
